MNXR182365: ubiquinol oxidase

Reaction: 4 PMF (MNXM01) [side 1] + 2 ubiquinol-10 (MNXM1108515) [side 1] + O2 (MNXM735438) [side 1] = 4 PMF (MNXM01) [side 2] + 2 ubiquinone-10 (MNXM1364539) [side 1] + 2 H2O (WATER) [side 1]
Mass and charge balanced. Transport between compartments.
EC numbers: 1.10.3.-

The same reaction in each source database:
- ModelSEED rxn37453 (ubiquinol oxidase; RXN0-5266.cp.metaexp.CPD-9958_UBIQUINONE-10): O2 [inside] + 4 H+ [inside] + 2 ubiquinol(10) [inside] = 2 H2O [inside] + 4 H+ [outside] + 2 Ubidecarenone [inside]
